Receptor: Ptgfr
Organism: Mus musculus
Protein name: Prostaglandin F2-alpha receptor

Ligands in cell-cell communication lists:
Agt (Angiotensinogen): listed by NicheNet v1; predicted
Avp (Vasopressin-neurophysin 2-copeptin): listed by NicheNet v1; predicted
Cck (Cholecystokinin): listed by NicheNet v1; predicted
Edn1 (Endothelin-1): listed by NicheNet v1; predicted
Edn2 (Endothelin-2): listed by NicheNet v1; predicted
Edn3 (Endothelin-3): listed by NicheNet v1; predicted
F2 (Prothrombin): listed by NicheNet v1; predicted
Gast (Gastrin): listed by NicheNet v1; predicted
Gcg (Pro-glucagon): listed by NicheNet v1; predicted
Ghrl (Appetite-regulating hormone): listed by NicheNet v1; predicted
Gnrh1 (Progonadoliberin-1): listed by NicheNet v1; predicted
Grp (Gastrin-releasing peptide): listed by NicheNet v1; predicted
Hcrt (Hypocretin neuropeptide precursor): listed by NicheNet v1; predicted
Nmb (Neuromedin-B): listed by NicheNet v1; predicted
Npff (Pro-FMRFamide-related neuropeptide FF): listed by NicheNet v1; predicted
Nts (Neurotensin/neuromedin N): listed by NicheNet v1; predicted
Oxt (Oxytocin-neurophysin 1): listed by NicheNet v1; predicted
PGD2 (made or released through Akr1c14+Akr1c20+Akr1cl+Chrng): listed by CellChatDB v2; Prostaglandin signalling; non-protein signaling; PMID 34949672, 21508345
PGF2a (made or released through Cbr1+Cbr1b): listed by CellChatDB v2; Prostaglandin signalling; non-protein signaling; PMID 34949672, 21508345
PGF2a (made or released through Prxl2b): listed by CellChatDB v2; Prostaglandin signalling; non-protein signaling; PMID 34949672, 21508345
Pmch (Pro-MCH): listed by NicheNet v1; predicted
Prok1 (Prokineticin-1): listed by NicheNet v1; predicted
Prostaglandin D2: listed by MEBOCOST; metabolite receptor
Prostaglandin F2a: listed by MEBOCOST; metabolite receptor
Qrfp (Orexigenic neuropeptide QRFP): listed by NicheNet v1; predicted
Saa1 (Serum amyloid A-1 protein): listed by NicheNet v1; predicted
Trh (Pro-thyrotropin-releasing hormone): listed by NicheNet v1; predicted
Uts2 (Urotensin-2): listed by NicheNet v1; predicted
Uts2b (Urotensin-2B): listed by NicheNet v1; predicted
Xcl1 (Lymphotactin): listed by NicheNet v1; predicted